DNAJB11 (DnaJ (Hsp40) homolog, subfamily B, member 11)
Signalling relations curated in SPIKE. Organism: Homo sapiens.

Upstream: ATM regulates (effect not stated) DNAJB11 by phosphorylation [Matsuoka 2007, PMID 17525332]
Interacts with: PTN (IP) [PMID 16169070, 16713569]; HSPA1A (IP) [PMID 16713569]; UBR1 (IP) [PMID 16169070]; PTP4A3 (Y2H) [PMID 17145710, 17353931]; GRB2 (Y2H) [PMID 18624398]; DOK2 (Y2H) [PMID 17145710, 17353931]; BAG6 (IP) [PMID 16169070, 16713569]